Propanil
Xenopus laevis, Comparative Toxicogenomics Database, MeSH D011411

Interactions in context:
- Propanil inhibits the reaction [[6-fluorotestosterone co-treated with Norgestrel] binds to and results in increased activity of AR.L protein] (PMID 33049310)
- Propanil binds to and results in increased activity of ESR1.L protein (PMID 33049310)
